Reaction: keto-meroacid-3-AMP + Carboxy hexacosanoyl-CoA + H2O = CO2 + CoA + AMP + keto-meroacid-3-mycolate
Not balanced or not checked.

The same reaction in each source database:
- ModelSEED: H2O + carboxy hexacosanoyl-CoA + keto-meroacid-3-AMP = CoA + CO2 + AMP + keto-meroacid-3-mycolate

Names: Mycolic-Acid-Condensation; MYCON10

Source identifiers: ModelSEED rxn13508
MetaNetX MNXR137549
